ATP adenylyltransferase
EC 2.7.7.53
Class: Transferases > Transferring phosphorus-containing groups > Nucleotidyltransferases
Systematic name: ADP:ATP adenylyltransferase
Also called: bis(5'-nucleosyl)-tetraphosphate phosphorylase (NDP-forming); diadenosinetetraphosphate alphabeta-phosphorylase; adenine triphosphate adenylyltransferase; diadenosine 5',5'"-P1,P4-tetraphosphate alphabeta-phosphorylase (ADP-forming); dinucleoside oligophosphate alphabeta-phosphorylase

[Reaction]
  ADP + ATP = phosphate + P1,P4-bis(5'-adenosyl) tetraphosphate

[Reactions in KEGG]
  Adenylyl sulfate + ATP <=> Sulfate + P1,P4-Bis(5'-adenosyl)tetraphosphate (R01618)
  ADP + ATP <=> Orthophosphate + P1,P4-Bis(5'-adenosyl)tetraphosphate (R00126)

[Substrates]
  ADP; ATP

[Products]
  phosphate; P1,P4-bis(5'-adenosyl) tetraphosphate

[Pathways]
  Purine metabolism (map00230)
  Metabolic pathways (map01100)

[Comment]
  GTP and adenosine tetraphosphate can also act as adenylyl acceptors.

[Orthologs]
  ATP adenylyltransferase (K19710)
  sulfate adenylyltransferase (ADP) / ATP adenylyltransferase (APA1_2, K00988): budding yeast APA1, APA2

[History]
  EC 2.7.7.53 created 1986

[References]
  Guranowski A and Blanquet S. Phosphorolytic cleavage of diadenosine 5',5'''-P1,P4-tetraphosphate. Properties of homogeneous diadenosine 5',5'''-P1,P4-tetraphosphate alpha, beta-phosphorylase from Saccharomyces cerevisiae. J Biol Chem 260:3542-7 (1985) PMID:2982863
